Organism: Yersinia pseudotuberculosis serotype I (strain IP32953)

Sub-pathway: pyridoxal 5'-phosphate from pyridoxal
Step 1 of 1: Pyridoxal kinase PdxY, gene pdxY (YPTB2282), UniProt Q66A50, EC 2.7.1.35
  pyridoxal + ATP = pyridoxal 5'-phosphate + ADP + H(+) [RHEA:10224]
  Cofactors: Mg(2+)
  Function: Pyridoxal kinase involved in the salvage pathway of pyridoxal 5'-phosphate (PLP). Catalyzes the phosphorylation of pyridoxal to PLP.
  Evidence for the pathway: by sequence model

Sub-pathway: pyridoxal 5'-phosphate from pyridoxamine 5'-phosphate
Step 1 of 1: Pyridoxine/pyridoxamine 5'-phosphate oxidase, gene pdxH (YPTB2284), UniProt Q66A48, EC 1.4.3.5
  pyridoxamine 5'-phosphate + O2 + H2O = pyridoxal 5'-phosphate + H2O2 + NH4(+) [RHEA:15817]
  pyridoxine 5'-phosphate + O2 = pyridoxal 5'-phosphate + H2O2 [RHEA:15149]
  Cofactors: FMN
  Evidence for the pathway: by sequence model

Sub-pathway: pyridoxal 5'-phosphate from pyridoxine 5'-phosphate
Step 1 of 1: Pyridoxine/pyridoxamine 5'-phosphate oxidase, gene pdxH (YPTB2284), UniProt Q66A48, EC 1.4.3.5
  pyridoxamine 5'-phosphate + O2 + H2O = pyridoxal 5'-phosphate + H2O2 + NH4(+) [RHEA:15817]
  pyridoxine 5'-phosphate + O2 = pyridoxal 5'-phosphate + H2O2 [RHEA:15149]
  Cofactors: FMN
  Evidence for the pathway: by sequence model

Pathway: pyridoxal 5'-phosphate salvage (cofactor metabolism) in Yersinia pseudotuberculosis serotype I (strain IP32953).
